Organism: Homo sapiens

Subunits
Histone chaperone ASF1A (ASF1A, UniProt Q9Y294). Histone chaperone that facilitates histone deposition and histone exchange and removal during nucleosome assembly and disassembly. Cooperates with chromatin assembly factor 1 (CAF-1) to promote replication-dependent chromatin assembly and with HIRA to promote replication-independent chromatin assembly. Required for the formation of senescence-associated heterochromatin foci (SAHF) and efficient senescence-associated cell cycle exit.
Histone chaperone ASF1B (ASF1B, UniProt Q9NVP2). Histone chaperone that facilitates histone deposition and histone exchange and removal during nucleosome assembly and disassembly. Cooperates with chromatin assembly factor 1 (CAF-1) to promote replication-dependent chromatin assembly. Does not participate in replication-independent nucleosome deposition which is mediated by ASF1A and HIRA. Required for spermatogenesis.
Chromatin assembly factor 1 subunit A (CHAF1A, UniProt Q13111). Core component of the CAF-1 complex, a complex thought to mediate chromatin assembly in DNA replication and DNA repair. Assembles histone octamers onto replicating DNA in vitro. CAF-1 performs the first step of the nucleosome assembly process, bringing newly synthesized histones H3 and H4 to replicating DNA; histones H2A/H2B can bind to this chromatin precursor subsequent to DNA replication to complete the histone octamer. CHAF1A binds to histones H3 and H4. It may play a role in heterochromatin maintenance in proliferating cells by bringing newly synthesized cbx proteins to heterochromatic DNA replication foci (By similarity).
Chromatin assembly factor 1 subunit B (CHAF1B, UniProt Q13112). Complex that is thought to mediate chromatin assembly in DNA replication and DNA repair. Assembles histone octamers onto replicating DNA in vitro. CAF-1 performs the first step of the nucleosome assembly process, bringing newly synthesized histones H3 and H4 to replicating DNA; histones H2A/H2B can bind to this chromatin precursor subsequent to DNA replication to complete the histone octamer.
Protein HIRA (HIRA, UniProt P54198). Cooperates with ASF1A to promote replication-independent chromatin assembly. Required for the periodic repression of histone gene transcription during the cell cycle. Required for the formation of senescence-associated heterochromatin foci (SAHF) and efficient senescence-associated cell cycle exit.
Histone H3.1 (HIST1H3A, UniProt P68431). Core component of nucleosome. Nucleosomes wrap and compact DNA into chromatin, limiting DNA accessibility to the cellular machineries which require DNA as a template. Histones thereby play a central role in transcription regulation, DNA repair, DNA replication and chromosomal stability. DNA accessibility is regulated via a complex set of post-translational modifications of histones, also called histone code, and nucleosome remodeling.

Enzyme or complex: ASF1-interacting protein complex